Curated chemical-gene interactions, Comparative Toxicogenomics Database
Organism: Bos taurus

Interactions in context:
- the compound binds to and results in decreased activity of XDH protein modified form (PMID 21167141)
- [the compound results in decreased activity of XDH protein modified form] which results in decreased chemical synthesis of Uric Acid (PMID 21167141)

Compound: 3,5,2',4'-tetrahydroxychalcone (MeSH C556460)
